MNXR196031: reaction in the MetaNetX namespace

Reaction: (2E)-2-hydroxypenta-2,4-dienoate + phthalate + H(+) = 2-hydroxy-6-(2-carboxyphenyl)-6-oxo-2,4-hexadienoate + H2O
Mass and charge balanced.
Compounds:
- (2E)-2-hydroxypenta-2,4-dienoate (MNXM1107795; chebi:60886), C5H5O3, charge -1, SMILES C=C/C=C(/O)C(=O)[O-]
- phthalate (MNXM1245; chebi:17563), C8H4O4, charge -2, SMILES O=C([O-])C1=CC=CC=C1C(=O)[O-]
- H(+) (MNXM1; mnx:PROTON), H, charge 1, SMILES [H+]
- 2-hydroxy-6-(2-carboxyphenyl)-6-oxo-2,4-hexadienoate (MNXM1364761; metacycM:2-HYDROXY-6-2-CARBOXYPHENYL-6-OXO-24-), C13H8O6, charge -2, SMILES O=C([O-])C1=CC=CC=C1C(=O)/C=C/C=C(/O)C(=O)[O-]
- H2O (WATER; mnx:WATER), H2O, charge 0, SMILES [H]O[H]

The same reaction in each source database:
- MetaCyc RXN-2506: 2-hydroxy-6-(2-carboxyphenyl)-6-oxo-2,4-hexadienoate + H2O => phthalate + (2E)-2-hydroxypenta-2,4-dienoate + H+
